Cell cycle map: E2F4 module
Atlas of Cancer Signalling Network. Organism: Homo sapiens.

E2F4 module E2F4 associates with two different pocket proteins: p130 in quiescent cells and p107 in proliferating cells. In complex, E2F4 is translocated to the nucleus where it repress transcription during G0 and G1 phases (PMID:9372959). Once in the nucleus, the complex binds to DNA and recruits some co-repressors of transcription: the chromatin remodeler Sin3B, the deacetylase histone HDAC1 and the methyltransferase histones SUV39H1 (PMID:15769944; PMID:11959842). At the G0/G1 transition, when the quiescent cells receive signals from growth factors, p130 starts to be phosphorylated and dissociats from E2F4/DP2. Later, p130 can also be phosphorylated by CycD1/CDK4,6 and CycE1/CDK2 when present and degraded in late G1. It is then replaced by p107 (PMID:12006580). When E2F4/DP2 is in complex with p107, it continues to repress transcription of target genes until it is phosphorylated by CycD1/CDK4,6. E2F4 is then translocated to the cytoplasm, relieving its repression activity whereas both p130 and p107 are able to inhibit CycE1/CDK2 and CycA2/CDK2 activities (PMID:15456871).

Reactions and influences:
1. p130 [Cytosol] + E2F4/DP2 (E2F4:DP2) [Cytosol] => p130*/E2F4/DP2 (p130:E2F4:DP2) [Cytosol] (association)
2. p130*/E2F4/DP2 (p130:E2F4:DP2) [Cytosol] => p130*/E2F4/DP2 (p130:E2F4:DP2) [nucleus] (transport; E2F4 does not possess the NLS (nuclear localisation signal). Translocation in the nucleus only when bound to DP2 and/or p130/p107. Located in the nucleus only during G0 and G1.; PMID 9372959, 11959842)
3. p130*/E2F4/DP2 (p130:E2F4:DP2) [nucleus] + HDAC1:SIN3B [nucleus] + SUV39H1 [nucleus] => p130:E2F4:HDAC1:DP2:SUV39H1:SIN3B [nucleus] (association; HDAC1 and Sin3B associate to the promoteurs via E2F4 and p130/p107 HDAC1 and SUV39H1 associate to the promoteurs via E2F4 and p130/p107; PMID 11959842, 15769944)
4. p130:E2F4:HDAC1:DP2:SUV39H1:SIN3B [nucleus] => SUV39H1:DP2:HDAC1:E2F4:p130 {phosphorylated}:SIN3B [nucleus] (catalysed by cyclin E1:CDK2 {phosphorylated at Thr160} [nucleus], cyclin D1*/CDK6/CDKN1B (cyclin D1:CDK6 {phosphorylated at Thr}:p27Kip1) [nucleus], cyclin D1*/CDK4/CDKN1B (cyclin D1:CDK4 {phosphorylated at Thr172}:p27Kip1) [nucleus], cyclin D1*/CDK6/CDKN1A (cyclin D1:CDK6:p21Cip) [nucleus], cyclin D1*/CDK4/CDKN1A (cyclin D1:CDK4:p21Cip) [nucleus]; PMID 12006580)
5. SUV39H1:DP2:HDAC1:E2F4:p130 {phosphorylated}:SIN3B [nucleus] => HDAC1 [nucleus] + p130 {phosphorylated} [nucleus] + SIN3B [nucleus] + SUV39H1 [nucleus] + E2F4/DP2 (E2F4:DP2) [nucleus] (dissociation; PMID 12006580, 15769944)
6. E2F4/DP2 (E2F4:DP2) [nucleus] + p107 [nucleus] => p107*/E2F4/DP2 (p107:E2F4:DP2) [nucleus] (association; PMID 15231644)
7. p107*/E2F4/DP2 (p107:E2F4:DP2) [nucleus] => p107*/E2F4/DP2 (p107 {phosphorylated}:E2F4:DP2) [nucleus] (catalysed by cyclin D1*/CDK6/CDKN1B (cyclin D1:CDK6 {phosphorylated at Thr}:p27Kip1) [nucleus], cyclin D1*/CDK4/CDKN1B (cyclin D1:CDK4 {phosphorylated at Thr172}:p27Kip1) [nucleus], cyclin D1*/CDK4/CDKN1A (cyclin D1:CDK4:p21Cip) [nucleus], cyclin D1*/CDK6/CDKN1A (cyclin D1:CDK6:p21Cip) [nucleus]; PMID 12006580)
8. p107*/E2F4/DP2 (p107 {phosphorylated}:E2F4:DP2) [nucleus] => p107 {phosphorylated} [nucleus] + DP2 [nucleus] + E2F4 [nucleus] (dissociation)
9. E2F4 [nucleus] => E2F4 [Cytosol] (transport; Relatively low nuclear levels of E2F4 is maintained by efficient CRM1-dependent nuclear export. E2F-5 is exported from the nucleus through leptomycin B-sensitive, CRM1-mediated transport, through a region corresponding to amino acid residues 130-154.; PMID 11158323, 12089160, 15536069)
10. DP2 [Cytosol] + E2F4 [Cytosol] => E2F4/DP2 (E2F4:DP2) [Cytosol] (association)
11. DP2 [nucleus] => DP2 [Cytosol] (transport)
12. SIN3B [nucleus] + HDAC1 [nucleus] => HDAC1:SIN3B [nucleus] (association; PMID 10964686)
13. p130 {phosphorylated} [nucleus] => (degraded) (Degradation via the ubiquitin-proteasome system. Degradation via SCF(SKP2) (=SKP1-Culin1-SKP2); PMID 10773440, 12717421)
14. p130 {phosphorylated} [nucleus] + CDK2:cyclin A2 [nucleus] => cyclin A2*/CDK2/p130 (CDK2:cyclin A2:p130 {phosphorylated}) [nucleus] (association; p130 binds to and inhibits cyclinA-CDK2, independantly of its phosphorylation state.; PMID 15456871, 12006580, 11237530)
15. p130 {phosphorylated} [nucleus] + cyclin E1:CDK2 {phosphorylated at Thr160} [nucleus] => cyclin E1*/CDK2/p130 (cyclin E1:CDK2 {phosphorylated at Thr160}:p130 {phosphorylated}) [nucleus] (association; p130 binds to and inhibits cyclinE-CDK2, independantly of its phosphorylation state.; PMID 15456871, 12006580, 11237530)
16. p107 [nucleus] + cyclin E1:CDK2 {phosphorylated at Thr160} [nucleus] => cyclin E1*/CDK2/p107 (cyclin E1:CDK2 {phosphorylated at Thr160}:p107) [nucleus] (association; PMID 15456871, 12006580, 11237530)
17. p107 [nucleus] + CDK2:cyclin A2 [nucleus] => cyclin A2*/CDK2/p107 (CDK2:cyclin A2:p107) [nucleus] (association; PMID 15456871, 12006580, 11237530)

Genes: HDAC1, E2F4, TFDP2, RBL1, RBL2, CDK2, CCNA1, CCNA2, CCNE1, CCNE2, CCND1, CCND2, CCND3, CDK6, SUV39H1, CDK4, SIN3B, CDKN1B, CDKN1A, E2F5